Curated chemical-gene interactions, Comparative Toxicogenomics Database
Organism: Oryctolagus cuniculus

Effects on cell and tissue processes:
- the compound results in increased negative regulation of translational elongation, in Reticulocytes (PMID 34157102)
- the compound results in increased negative regulation of translational termination, in Reticulocytes (PMID 34157102)

Compound: blasticidin S (MeSH C004500)
